Deleted entry
EC 1.7.99.2
Class: Oxidoreductases > Acting on other nitrogenous compounds as donors > With unknown physiological acceptors

## Comment
* Deleted entry: nitric-oxide reductase. Reaction may have been due to the combined action of EC 1.7.99.6 nitrous-oxide reductase and EC 1.7.99.7 nitric-oxide reductase

## History
* EC 1.7.99.2 created 1961, modified 1976, deleted 1992
